Transcription factor: E2F1 (E2F transcription factor 1) (part 2 of 2)
Species: Homo sapiens
Database: OmniPath curated transcription factor targets

Targets, with the resources that list them, continued:
- MAP3K6: DoRothEA, PAZAR; PMID 21310950
- MAPK1IP1L: ENCODE-proximal
- MAPK6: DoRothEA, ENCODE-proximal, RegNetwork, TRED
- MAPK8: CollecTRI, DoRothEA, PAZAR, TRRUST; PMID 20800677
- MAST2: DoRothEA, ENCODE-proximal, PAZAR
- MAT2A: CollecTRI, ENCODE-proximal, ExTRI, NTNU.Curated, TFactS; PMID 17317269
- MBD4: ENCODE-proximal
- MBNL3: DoRothEA, ENCODE-proximal, JASPAR, PAZAR
- MBOAT1: DoRothEA, ENCODE-proximal, PAZAR
- MCL1: CollecTRI, DoRothEA, ExTRI, NTNU.Curated, Pavlidis2021, TFactS, TRRUST; PMID 11705881, 11857079, 11896585, 12533675, 9671497
- MCM2: ARACNe-GTEx, DoRothEA, ENCODE-proximal, JASPAR, PAZAR
- MCM3: ARACNe-GTEx, DoRothEA, ENCODE-proximal, RegNetwork, TRED
- MCM4: ENCODE-proximal
- MCM5: ARACNe-GTEx, CollecTRI, DoRothEA, JASPAR, NTNU.Curated, RegNetwork, TFactS, TRED, TRRUST; PMID 11799067, 17210690
- MCM8: CollecTRI, DoRothEA, ExTRI, GEREDB, NTNU.Curated, TFactS, TRRUST; PMID 16325355
- MCMBP (minichromosome maintenance complex binding protein): DoRothEA, ENCODE-proximal, PAZAR, ReMap
- MCPH1: CollecTRI, DoRothEA, ExTRI, NTNU.Curated, PAZAR, SIGNOR, TRRUST; PMID 22136275
- MCRIP1 (MAPK regulated corepressor interacting protein 1): ENCODE-proximal
- MCUB: ENCODE-proximal
- MDC1: ENCODE-proximal
- MDM2: CollecTRI, DoRothEA, ExTRI, NTNU.Curated, ReMap, TFactS, TRRUST; PMID 10914734, 20837136
- MEFV: CollecTRI, DoRothEA, PAZAR, TRRUST; PMID 20805247
- MEGF6: DoRothEA, HOCOMOCO, PAZAR; PMID 21310950
- MEIS1: CollecTRI, DoRothEA, DoRothEA-A, HTRI, HTRIdb, PAZAR; PMID 12629508
- MESP2: ENCODE-proximal
- MET: DoRothEA, ENCODE-proximal, PAZAR
- METTL18: ENCODE-proximal
- METTL25B: ENCODE-proximal
- METTL2A: ENCODE-proximal
- MFAP1: CollecTRI, DoRothEA, HTRI, HTRIdb; PMID 12629508
- MFHAS1: ENCODE-proximal
- MGME1: ENCODE-proximal
- MGST3: ENCODE-proximal
- MIB2: DoRothEA, PAZAR; PMID 21310950
- MIDEAS (mitotic deacetylase associated SANT domain protein): DoRothEA, ENCODE-proximal, ReMap
- MINK1: DoRothEA, ENCODE-proximal, PAZAR
- MLPH: ENCODE-proximal
- MORN1: DoRothEA, PAZAR; PMID 21310950
- MPP2: KEGG
- MRAS (muscle RAS oncogene homolog): DoRothEA, ENCODE-proximal, PAZAR, RegNetwork, TRED
- MSH5: DoRothEA, ENCODE-proximal, PAZAR
- MSH6: ENCODE-proximal
- MSL2: ENCODE-proximal
- MT1G: CollecTRI, DoRothEA, DoRothEA-A, ExTRI, GEREDB, GOA, HTRI, HTRIdb, NTNU.Curated, SIGNOR, TFactS, TRRUST; PMID 15731768, 15735762
- MTARC1: ENCODE-proximal
- MTG1: ENCODE-proximal
- MTHFS: DoRothEA, ENCODE-proximal, PAZAR
- MUC4: CollecTRI, DoRothEA, ExTRI, NTNU.Curated, PAZAR, SIGNOR, TRRUST; PMID 22537161
- MUTYH: ENCODE-proximal
- MYB: CollecTRI, DoRothEA, DoRothEA-A, GEREDB, PAZAR, RegNetwork, TFactS, TRED, TRRUST; PMID 10567569, 15867358, 16299810, 7565760, 7929342, 8137237
- MYBL2: ARACNe-GTEx, CollecTRI, DoRothEA, ENCODE-proximal, ExTRI, FANTOM4, KEGG, NTNU.Curated, SIGNOR, TRRUST; PMID 14618416, 16299810
- MYC: CollecTRI, DoRothEA, DoRothEA-A, ExTRI, FANTOM4, HTRI, HTRIdb, NTNU.Curated, PAZAR, ReMap, TFactS, TRRUST; PMID 11705881, 12629508, 1549358, 1567856, 24038073, 2721961, 7753559, 8208548 and 1 more
- MYCN: CollecTRI, DoRothEA, DoRothEA-A, ExTRI, HOCOMOCO, HTRI, HTRIdb, JASPAR, NTNU.Curated, TFactS, TRRUST; PMID 12438307, 14645238, 16931907
- MYH10: CollecTRI, DoRothEA, PAZAR, TRRUST; PMID 8931991
- MYOM3: DoRothEA, PAZAR; PMID 21310950
- N4BP3: ENCODE-proximal
- NAA50 (N-alpha-acetyltransferase 50, NatE catalytic subunit): ENCODE-proximal
- NADK: ENCODE-proximal
- NANP: DoRothEA, ENCODE-proximal, PAZAR
- NAP1L4: DoRothEA, ENCODE-proximal, PAZAR
- NAPEPLD: DoRothEA, ENCODE-proximal, PAZAR
- NBL1: ENCODE-proximal
- NBPF1: DoRothEA, PAZAR; PMID 21310950
- NCMAP: DoRothEA, PAZAR; PMID 21310950
- NCS1: DoRothEA, ENCODE-proximal, PAZAR
- NDRG1: DoRothEA, ENCODE-proximal, PAZAR, ReMap
- NEDD4: ENCODE-proximal
- NELL2: CollecTRI, DoRothEA, ExTRI, NTNU.Curated, PAZAR, Pavlidis2021, TRRUST; PMID 23829315
- NENF: ENCODE-proximal
- NKX6-1: CollecTRI, DoRothEA, HTRI, HTRIdb; PMID 12629508
- NMNAT1: DoRothEA, PAZAR; PMID 21310950
- NOL8 (nucleolar protein 8): ENCODE-proximal
- NOL9 (nucleolar protein 9): CollecTRI, DoRothEA, DoRothEA-A, PAZAR, RegNetwork, TRED; PMID 21310950
- NOLC1: ENCODE-proximal
- NOP53: ENCODE-distal
- NOTUM: ENCODE-distal
- NOX4: CollecTRI, DoRothEA, ExTRI, GEREDB, NTNU.Curated, SIGNOR, TFactS, TRRUST; PMID 18554521
- NPAT: CollecTRI, DoRothEA, Pavlidis2021, TFactS, TRRUST; PMID 12527885, 12665581
- NPHP4: DoRothEA, HOCOMOCO, PAZAR; PMID 21310950
- NPM1: ENCODE-proximal
- NR1D2: DoRothEA, ENCODE-proximal, ReMap
- NR2C2: DoRothEA, ENCODE-proximal, JASPAR, PAZAR
- NR4A1: DoRothEA, ENCODE-proximal, ReMap
- NRIP1: CollecTRI, DoRothEA, ExTRI, NTNU.Curated, TRRUST; PMID 22629304
- NT5M: DoRothEA, ENCODE-proximal, PAZAR
- NUDT1: ENCODE-distal
- NUP155 (nucleoporin 155): ENCODE-proximal
- NUP210: DoRothEA, ENCODE-proximal, PAZAR
- NUSAP1: CollecTRI, ENCODE-proximal, ExTRI, NTNU.Curated; PMID 22349817
- OAZ2: CollecTRI, DoRothEA, HTRI, HTRIdb; PMID 12629508
- OGG1: ENCODE-proximal
- OIP5: ARACNe-GTEx, DoRothEA, ENCODE-proximal, PAZAR
- OPN3 (opsin 3): DoRothEA, ENCODE-proximal, RegNetwork, TRED
- ORAI1: ENCODE-proximal
- OSGIN2: ENCODE-proximal
- OSR2: ENCODE-proximal
- PADI1: DoRothEA, PAZAR; PMID 21310950
- PADI3: DoRothEA, PAZAR; PMID 21310950
- PADI4: DoRothEA, PAZAR; PMID 21310950
- PAFAH2: DoRothEA, PAZAR; PMID 21310950
- PANK4: DoRothEA, PAZAR; PMID 21310950
- PAQR7: DoRothEA, PAZAR; PMID 21310950
- PARD6B: ENCODE-proximal
- PARP16: ENCODE-proximal
- PAWR: ENCODE-proximal
- PAX7: DoRothEA, PAZAR; PMID 21310950
- PCBD2: DoRothEA, ENCODE-proximal, PAZAR, RegNetwork, TRED
- PCNA: ARACNe-GTEx, CollecTRI, DoRothEA, ExTRI, GEREDB, NTNU.Curated, ReMap, RegNetwork, SIGNOR, TFactS, TRED, TRRUST; PMID 11133765, 12468739, 1261188, 12782299, 14618416, 20580656, 23078099, 7623816 and 3 more
- PCSK6 (proprotein convertase subtilisin/kexin type 6): CollecTRI, DoRothEA, ExTRI, GEREDB, NTNU.Curated, Pavlidis2021, TFactS, TRRUST; PMID 17825503
- PDE4DIP: ENCODE-proximal
- PDIK1L: DoRothEA, PAZAR; PMID 21310950
- PDK4: CollecTRI, DoRothEA, ExTRI, GEREDB, NTNU.Curated, TFactS, TRRUST; PMID 18667418, 21625432
- PDPN: CollecTRI, DoRothEA, DoRothEA-A, PAZAR, RegNetwork, TRED; PMID 21310950
- PDS5A: ENCODE-proximal
- PEG10: CollecTRI, DoRothEA, TRRUST; PMID 18625225
- PEX14: DoRothEA, PAZAR; PMID 21310950
- PFDN4: ENCODE-proximal
- PGD: DoRothEA, PAZAR; PMID 21310950
- PHACTR4 (phosphatase and actin regulator 4): DoRothEA, PAZAR; PMID 21310950
- PHF13: DoRothEA, HOCOMOCO, PAZAR; PMID 21310950
- PHTF2 (putative homeodomain transcription factor 2): ENCODE-proximal
- PIAS2: ENCODE-proximal
- PIGV: DoRothEA, PAZAR; PMID 21310950
- PIGX: ENCODE-proximal
- PIN1: CollecTRI, DoRothEA, ExTRI, GEREDB, NTNU.Curated, TRRUST; PMID 20376080, 20922712
- PLA2G5: DoRothEA, PAZAR; PMID 21310950
- PLEK2 (pleckstrin 2): ENCODE-proximal
- PLEKHG5: DoRothEA, PAZAR; PMID 21310950
- PLEKHM2 (pleckstrin homology and RUN domain containing M2): DoRothEA, PAZAR; PMID 21310950
- PLK1: ARACNe-GTEx, CollecTRI, DoRothEA, ExTRI, NTNU.Curated, TFactS, TRRUST; PMID 18439978, 24076372
- PNRC2: CollecTRI, DoRothEA, ExTRI, FANTOM4, NTNU.Curated, TFactS, TRRUST; PMID 16181749
- POGK (pogo transposable element derived with KRAB domain): ENCODE-proximal
- POLA1: CollecTRI, DoRothEA, ENCODE-proximal, JASPAR, Pavlidis2021, TFactS; PMID 18347061, 7929342
- POLE: ENCODE-proximal
- POLH: DoRothEA, ENCODE-proximal, PAZAR
- PPARG (peroxisome proliferator activated receptor gamma): CollecTRI, DoRothEA, ExTRI, GEREDB, NTNU.Curated, PAZAR, SIGNOR, TFactS, TRRUST; PMID 12110166, 15711575, 20971808
- PPM1D: ENCODE-proximal
- PPP1CB: DoRothEA, ENCODE-proximal, PAZAR
- PPP1R13B: CollecTRI, DoRothEA, ExTRI, NTNU.Curated, PAZAR, TFactS, TRRUST; PMID 15706352, 15731768, 21479363
- PPP1R3D: ENCODE-proximal
- PPP2R3C (protein phosphatase 2 regulatory subunit B''gamma): ENCODE-proximal
- PPT2: CollecTRI, DoRothEA, HTRI, HTRIdb; PMID 12629508
- PRC1: ENCODE-proximal
- PRDM16: DoRothEA, PAZAR; PMID 21310950
- PRKDC: DoRothEA, ENCODE-proximal, PAZAR, ReMap, RegNetwork, TRED
- PRMT3: ENCODE-proximal
- PRMT6: ENCODE-proximal
- PRR11: ENCODE-proximal
- PRRG4: DoRothEA, ENCODE-proximal, PAZAR
- PTAFR: DoRothEA, PAZAR; PMID 21310950
- PTBP2 (polypyrimidine tract binding protein 2): ENCODE-proximal
- PTGS2: CollecTRI, ENCODE-proximal, ExTRI, NTNU.Curated; PMID 15867358
- PTMA: DoRothEA, ENCODE-proximal, HOCOMOCO, ReMap
- PTPN1: ENCODE-proximal
- PTPN14: ENCODE-proximal
- PTPRE: ENCODE-distal
- PTPRO (protein tyrosine phosphatase receptor type O): CollecTRI, DoRothEA, TFactS, TRRUST; PMID 18644370
- PUSL1: ENCODE-proximal
- PXMP2: ENCODE-proximal
- RABL6: ENCODE-proximal
- RAC1: ENCODE-proximal
- RACGAP1 (Rac GTPase activating protein 1): ARACNe-GTEx, CollecTRI, DoRothEA, DoRothEA-A, ExTRI, HTRI, HTRIdb, NTNU.Curated, Pavlidis2021, TFactS, TRRUST; PMID 19015243, 21886810
- RAD51: ARACNe-GTEx, CollecTRI, DoRothEA, DoRothEA-A, ExTRI, HTRI, HTRIdb, IntAct, NTNU.Curated, RegNetwork, TFactS, TRED, TRRUST; PMID 12629508, 16398215, 17218262, 23285190
- RAD51C: ENCODE-proximal
- RANBP9: DoRothEA, ENCODE-proximal, PAZAR
- RAP1GAP: DoRothEA, PAZAR; PMID 21310950
- RASEF: DoRothEA, ENCODE-proximal, PAZAR
- RASGEF1B: CollecTRI, DoRothEA, GEREDB, PAZAR, SIGNOR, TRRUST; PMID 18396012
- RASGRP1: CollecTRI, DoRothEA, GEREDB, PAZAR, SIGNOR, TRRUST; PMID 18396012
- RASSF1: CollecTRI, ENCODE-proximal, ExTRI, NTNU.Curated; PMID 20877461, 23251702
- RB1: CollecTRI, DoRothEA, DoRothEA-A, ENCODE-proximal, ExTRI, FANTOM4, NTNU.Curated, ORegAnno, PAZAR, Pavlidis2021, RegNetwork, TFactS, TRED, TRRUST; PMID 10490838, 11268000, 11533237, 11818069, 14627987, 14681231, 15016799, 15618023 and 8 more
- RB1CC1: DoRothEA, PAZAR; PMID 15618023
- RBBP4: ENCODE-proximal
- RBBP8: ENCODE-proximal
- RBM14 (RNA binding motif protein 14): ENCODE-proximal
- RBM15: DoRothEA, ENCODE-proximal, ReMap
- RBM38: CollecTRI, DoRothEA, ExTRI, NTNU.Curated, PAZAR, TRRUST; PMID 22798430
- RCAN3: DoRothEA, PAZAR; PMID 21310950
- RCC1: DoRothEA, PAZAR, ReMap; PMID 21310950
- RCC2: ARACNe-GTEx, DoRothEA, PAZAR, ReMap; PMID 21310950
- RDX: ENCODE-proximal
- RELA: CollecTRI, DoRothEA, DoRothEA-A, ORegAnno, PAZAR; PMID 24755270
- RELT: DoRothEA, ENCODE-proximal, RegNetwork, TRED
- RER1: DoRothEA, PAZAR; PMID 21310950
- RERE: DoRothEA, PAZAR, ReMap; PMID 21310950
- REV1: ENCODE-proximal
- RFC4 (replication factor C subunit 4): ARACNe-GTEx, DoRothEA, ENCODE-proximal, RegNetwork, TRED
- RHD: DoRothEA, PAZAR; PMID 21310950
- RHOBTB2: CollecTRI, ENCODE-proximal, ExTRI, GEREDB, NTNU.Curated; PMID 18039672
- RIF1: ENCODE-proximal
- RNASEH2A: ARACNe-GTEx, DoRothEA, ENCODE-proximal, PAZAR
- RNF138: DoRothEA, ENCODE-proximal, ReMap
- RNF168: ENCODE-proximal
- RNF2: CollecTRI, DoRothEA, HOCOMOCO, TRRUST; PMID 17873902
- RNF213: DoRothEA, ENCODE-proximal, PAZAR
- RNF223: DoRothEA, PAZAR; PMID 21310950
- RNFT1 (ring finger protein, transmembrane 1): ENCODE-proximal
- RPA1: ENCODE-proximal
- RPA2: CollecTRI, DoRothEA, ExTRI, NTNU.Curated, TRRUST; PMID 11313881
- RPL11: DoRothEA, PAZAR; PMID 21310950
- RPRD2: DoRothEA, ENCODE-proximal, PAZAR, ReMap
- RPS6KA1: DoRothEA, PAZAR; PMID 21310950
- RPS6KA4: ENCODE-proximal
- RPS6KB1: DoRothEA, ENCODE-proximal, RegNetwork, TRED
- RRM1: ARACNe-GTEx, CollecTRI, DoRothEA, RegNetwork, SIGNOR, TRED, TRRUST; PMID 14618416
- RRM2 (ribonucleotide reductase regulatory subunit M2): ARACNe-GTEx, CollecTRI, DoRothEA, ENCODE-proximal, PAZAR, TRRUST; PMID 19416980
- RRP1B: CollecTRI, DoRothEA, ENCODE-proximal, PAZAR, TFactS, TRRUST; PMID 20040599
- RSAD1: ENCODE-proximal
- RSBN1 (round spermatid basic protein 1): ENCODE-proximal
- SAC3D1: ENCODE-proximal
- SAFB: CollecTRI, DoRothEA, DoRothEA-A, HTRI, HTRIdb, PAZAR; PMID 12629508
- SAMD11 (sterile alpha motif domain containing 11): DoRothEA, PAZAR, ReMap; PMID 21310950
- SBK1: ENCODE-proximal
- SCN8A: DoRothEA, ENCODE-distal, PAZAR, RegNetwork, TRED
- SENP3: ENCODE-proximal
- SERPINB5 (serpin family B member 5): CollecTRI, DoRothEA, ExTRI, NTNU.Curated, SIGNOR, TRRUST; PMID 20197383
- SERPINE1: CollecTRI, DoRothEA, ExTRI, NTNU.Curated, PAZAR, RegNetwork, TFactS, TRED, TRRUST; PMID 10688648, 11402043, 11559366, 17230448
- SET: ENCODE-proximal
- SFR1: DoRothEA, ENCODE-proximal, PAZAR
- SFT2D2 (SFT2 domain containing 2): ENCODE-proximal
- SH2D4A: DoRothEA, ENCODE-proximal, PAZAR
- SH3GL1: ENCODE-proximal
- SHLD2: ENCODE-proximal
- SHMT1: ENCODE-proximal
- SIAH2: ENCODE-proximal
- SIK1 (salt inducible kinase 1): ENCODE-proximal
- SIVA1: CollecTRI, DoRothEA, ExTRI, GEREDB, NTNU.Curated, TFactS, TRRUST; PMID 15105421
- SKA2 (spindle and kinetochore associated complex subunit 2): ENCODE-proximal
- SKIL: ENCODE-proximal
- SKP2: CollecTRI, DoRothEA, ENCODE-proximal, ExTRI, NTNU.Curated, PAZAR, Pavlidis2021, TFactS, TRRUST; PMID 16331253, 17471231, 17483325, 20424123, 22372491, 23348237, 23352642, 24574749
- SLBP: ARACNe-GTEx, DoRothEA, ENCODE-proximal, PAZAR
- SLC13A3: DoRothEA, ENCODE-distal, PAZAR
- SLC16A1: ENCODE-proximal
- SLC16A6: ENCODE-proximal
- SLC25A24: ENCODE-proximal
- SLC25A25: DoRothEA, ENCODE-proximal, PAZAR, ReMap
- SLC25A33: DoRothEA, PAZAR; PMID 21310950
- SLC25A36: ENCODE-proximal
- SLC25A40 (solute carrier family 25 member 40): ENCODE-proximal
- SLC39A1: DoRothEA, ENCODE-proximal, JASPAR, ReMap
- SLC3A2: DoRothEA, ENCODE-proximal, ReMap, RegNetwork, TRED
- SLC4A8: DoRothEA, ENCODE-distal, PAZAR
- SLC66A1: ENCODE-proximal
- SLC7A1 (solute carrier family 7 member 1): DoRothEA, ENCODE-proximal, PAZAR
- SLC9A1 (solute carrier family 9 member A1): DoRothEA, PAZAR; PMID 21310950
- SLF2: ENCODE-proximal
- SLTM (SAFB like transcription modulator): ENCODE-proximal
- SMAD2: DoRothEA, ENCODE-proximal, PAZAR
- SMARCA5: CollecTRI, DoRothEA, DoRothEA-A, HTRI, HTRIdb, PAZAR; PMID 12629508
- SMC4: DoRothEA, ENCODE-proximal, JASPAR, RegNetwork, TRED
- SMCHD1 (structural maintenance of chromosomes flexible hinge domain containing 1): ENCODE-proximal
- SMCO4: ENCODE-proximal
- SMS: ENCODE-proximal
- SMYD2: ENCODE-proximal
- SMYD4: ENCODE-proximal
- SNHG12: ENCODE-proximal
- SNHG28: ENCODE-proximal
- SNRK: DoRothEA, ENCODE-proximal, PAZAR
- SNRPA (small nuclear ribonucleoprotein polypeptide A): ENCODE-proximal
- SNX10: DoRothEA, ENCODE-proximal, PAZAR
- SNX5 (sorting nexin 5): ENCODE-proximal
- SOCS3: ENCODE-proximal
- SP1: DoRothEA, ORegAnno; PMID 24755270
- SPATS2: DoRothEA, ENCODE-proximal, PAZAR
- SPEN: DoRothEA, ENCODE-proximal, PAZAR; PMID 21310950
- SPHK1 (sphingosine kinase 1): ENCODE-proximal
- SPIDR: DoRothEA, ENCODE-proximal, PAZAR
- SPIRE2 (spire type actin nucleation factor 2): ENCODE-proximal
- SPSB1: DoRothEA, PAZAR; PMID 21310950
- SPTAN1: ENCODE-proximal
- SRD5A3: ENCODE-proximal
- SREK1: DoRothEA, ENCODE-proximal, PAZAR
- SRSF1 (serine and arginine rich splicing factor 1): ENCODE-proximal
- SRSF10: ENCODE-proximal
- SRSF3: ENCODE-proximal
- SRSF4: ENCODE-proximal
- SSH1: DoRothEA, ENCODE-proximal, PAZAR
- SSU72: DoRothEA, PAZAR; PMID 21310950
- ST6GALNAC2: DoRothEA, ENCODE-proximal, RegNetwork, TRED
- STAG1: ENCODE-proximal
- STAT5A: DoRothEA, ENCODE-distal, PAZAR
- STK24: ENCODE-proximal
- STK4: DoRothEA, ENCODE-proximal, RegNetwork, TRED
- STPG1: DoRothEA, PAZAR; PMID 21310950
- STRADA: ENCODE-proximal
- STX12 (syntaxin 12): DoRothEA, PAZAR; PMID 21310950
- SULF2: DoRothEA, ENCODE-proximal, RegNetwork, TRED
- SULT2A1: ENCODE-distal
- SUPT16H (SPT16 homolog, facilitates chromatin remodeling subunit): ENCODE-proximal
- SUPT4H1: ENCODE-proximal
- SYNE2: DoRothEA, ENCODE-proximal, PAZAR, RegNetwork, TRED
- TADA2A: DoRothEA, ENCODE-proximal, PAZAR
- TAF12: DoRothEA, PAZAR; PMID 21310950
- TBC1D2B: DoRothEA, ENCODE-proximal, PAZAR
- TBC1D5: DoRothEA, ENCODE-proximal, PAZAR
- TBCCD1: DoRothEA, ENCODE-proximal, ReMap
- TCEA3: DoRothEA, PAZAR; PMID 21310950
- TCF19: ENCODE-proximal
- TCP11L1: ENCODE-proximal
- TEAD1: DoRothEA, ENCODE-proximal, PAZAR, ReMap
- TEAD4 (TEA domain transcription factor 4): ENCODE-proximal
- TENT5B: DoRothEA, PAZAR; PMID 21310950
- TERT: CollecTRI, DoRothEA, ExTRI, GEREDB, NTNU.Curated, PAZAR, TFactS, TRRUST; PMID 11433024, 12368233, 16264179, 18818403, 19358274, 21411498, 22207128, 22654424
- TEX14: ENCODE-proximal
- TEX30: ENCODE-proximal
- TFDP1: ENCODE-proximal
- TFRC: DoRothEA, ENCODE-proximal, PAZAR
- THBS1: CollecTRI, DoRothEA, ExTRI, NTNU.Curated, PAZAR, Pavlidis2021, ReMap, TFactS, TRRUST; PMID 20976175
- THEM6: DoRothEA, ENCODE-proximal, PAZAR
- TIFA: ENCODE-proximal
- TLR3: CollecTRI, DoRothEA, ExTRI, NTNU.Curated, SIGNOR, TRRUST; PMID 22310660
- TM7SF3 (transmembrane 7 superfamily member 3): ENCODE-proximal
- TMCO4: DoRothEA, PAZAR; PMID 21310950
- TMEM106C: ENCODE-proximal
- TMEM179B: ENCODE-proximal
- TMEM187: DoRothEA, ENCODE-proximal, PAZAR, ReMap
- TMEM201: ENCODE-proximal
- TMEM258: ENCODE-proximal
- TMEM44: ENCODE-proximal
- TMPO: DoRothEA, ENCODE-proximal, PAZAR, ReMap
- TMSB10: ENCODE-proximal
- TNF: CollecTRI, CytReg, DoRothEA, TRRUST; PMID 17707233
- TNFAIP8: DoRothEA, ENCODE-proximal, PAZAR
- TNFRSF8: DoRothEA, PAZAR; PMID 21310950
- TNFSF11: CollecTRI, CytReg, DoRothEA, DoRothEA-A, ExTRI, HTRI, HTRIdb, NTNU.Curated, Pavlidis2021, TFactS, TRRUST; PMID 18381203
- TOP2A: ARACNe-GTEx, CollecTRI, DoRothEA, RegNetwork, TRED, TRRUST; PMID 11313881
- TOP6BL: DoRothEA, ENCODE-proximal, PAZAR
- TP53: CollecTRI, DoRothEA, ExTRI, FANTOM4, NTNU.Curated, TFactS, TRRUST; PMID 12625370, 12675512, 15706352, 21441950, 22241525, 23954287, 8557038
- TP53BP2: CollecTRI, DoRothEA, DoRothEA-A, ExTRI, HTRI, HTRIdb, NTNU.Curated, PAZAR, TFactS, TRRUST; PMID 15592436, 15706352, 15731768, 19610065
- TP53INP1: CollecTRI, DoRothEA, TRRUST; PMID 15706352
- TP73 (tumor protein p73): ARACNe-GTEx, CollecTRI, DoRothEA, DoRothEA-A, ExTRI, IntAct, NTNU.Curated, PAZAR, RegNetwork, TFactS, TRED, TRRUST; PMID 11101847, 11115495, 11988839, 12766778, 12789260, 14602923, 15210709, 17980704 and 7 more
- TPRA1: DoRothEA, ENCODE-proximal, PAZAR, ReMap
- TRIM33: ENCODE-proximal
- TRIM37: ENCODE-proximal
- TRIO (trio Rho guanine nucleotide exchange factor): DoRothEA, ENCODE-proximal, PAZAR, ReMap
- TRIP13: ARACNe-GTEx, DoRothEA, ENCODE-proximal, PAZAR
- TRPM7: ENCODE-proximal
- TTLL5 (tubulin tyrosine ligase like 5): DoRothEA, ENCODE-proximal, PAZAR
- TUBA1B: ENCODE-proximal
- TUBD1: ENCODE-proximal
- TUBGCP3 (tubulin gamma complex component 3): DoRothEA, ENCODE-proximal, PAZAR
- TXNDC5: DoRothEA, ENCODE-proximal, ReMap
- TYMS: ARACNe-GTEx, CollecTRI, DoRothEA, ENCODE-proximal, ExTRI, GEREDB, NTNU.Curated, SIGNOR, TRRUST; PMID 10914714, 14618416, 14679120, 14726656, 15280655, 7623816, 9748140
- UBE2T: ARACNe-GTEx, DoRothEA, ENCODE-proximal, PAZAR
- UBIAD1 (UbiA prenyltransferase domain containing 1): DoRothEA, HOCOMOCO, PAZAR; PMID 21310950
- UBR4: DoRothEA, PAZAR; PMID 21310950
- UBXN11: DoRothEA, PAZAR; PMID 21310950
- UBXN4: ENCODE-proximal
- UHRF1: ARACNe-GTEx, CollecTRI, DoRothEA, ENCODE-proximal, ExTRI, GEREDB, NTNU.Curated, PAZAR, TRRUST; PMID 12838312, 15361834, 23023523, 24453336
- ULK1: CollecTRI, DoRothEA, GEREDB, TFactS, TRRUST; PMID 18408756
- USP1: DoRothEA, ENCODE-proximal, RegNetwork, TRED
- USP13: ENCODE-proximal
- USP32: DoRothEA, ENCODE-proximal, PAZAR
- USP37: CollecTRI, SIGNOR; PMID 21596315
- UTS2 (urotensin 2): DoRothEA, PAZAR; PMID 21310950
- UXT: CollecTRI, DoRothEA, HTRI, HTRIdb; PMID 12629508
- VAV2: DoRothEA, ENCODE-proximal, PAZAR, ReMap
- VEGFA: CollecTRI, DoRothEA, ExTRI, GEREDB, NTNU.Curated, PAZAR, TRRUST; PMID 16835303, 20639906
- VKORC1: DoRothEA, ENCODE-proximal, PAZAR
- VPS13D: DoRothEA, PAZAR; PMID 21310950
- VSIG8: ENCODE-proximal
- WASF2: DoRothEA, PAZAR; PMID 21310950
- WASL: ENCODE-proximal
- WDR53: ENCODE-proximal
- WDR76: ARACNe-GTEx, DoRothEA, ENCODE-proximal, RegNetwork, TRED
- WDR90: DoRothEA, ENCODE-proximal, PAZAR
- WDTC1: DoRothEA, HOCOMOCO, PAZAR; PMID 21310950
- WEE1: DoRothEA, ENCODE-proximal, PAZAR
- WNT9A: ENCODE-proximal
- WRAP73: CollecTRI, DoRothEA, DoRothEA-A, PAZAR, RegNetwork, TRED; PMID 21310950
- WWOX: CollecTRI, DoRothEA, PAZAR, TRRUST; PMID 15044096
- XIAP: KEGG, KEGG-MEDICUS
- XPO5: ENCODE-proximal
- XPOT: DoRothEA, ENCODE-proximal, PAZAR
- XRCC1 (X-ray repair cross complementing 1): CollecTRI, DoRothEA, ExTRI, GEREDB, NTNU.Curated, TFactS, TRRUST; PMID 18348985, 19031698
- YTHDF1: DoRothEA, ENCODE-proximal, PAZAR
- YWHAZ: DoRothEA, ENCODE-proximal, PAZAR, ReMap
- ZBTB25: ENCODE-proximal
- ZDHHC18 (zDHHC palmitoyltransferase 18): DoRothEA, PAZAR; PMID 21310950
- ZDHHC23: ENCODE-proximal
- ZFP36L2: DoRothEA, ENCODE-proximal, ReMap
- ZNF341: DoRothEA, ENCODE-proximal, PAZAR
- ZNF350: CollecTRI, DoRothEA, PAZAR, TFactS, TRRUST; PMID 20713352, 22768064
- ZNF496: ENCODE-proximal
- ZNF672: ENCODE-proximal
- ZNF683: DoRothEA, PAZAR; PMID 21310950
- ZNF696: ENCODE-proximal
